Left side:
- alpha-D-glucose [α-D-glucose]: CHEBI:17925; formula C6H12O6, charge 0; SMILES OC[C@H]1O[C@H](O)[C@H](O)[C@@H](O)[C@@H]1O
- ATP [ATP(4−)]: CHEBI:30616; formula C10H12N5O13P3, charge -4; SMILES Nc1ncnc2c1ncn2[C@@H]1O[C@H](COP(=O)([O-])OP(=O)([O-])OP(=O)([O-])[O-])[C@@H](O)[C@H]1O
Right side:
- alpha-D-glucose 6-phosphate [α-D-glucose 6-phosphate(2−)]: CHEBI:58225; formula C6H11O9P, charge -2; SMILES O=P([O-])([O-])OC[C@H]1O[C@H](O)[C@H](O)[C@@H](O)[C@@H]1O
- ADP [ADP(3−)]: CHEBI:456216; formula C10H12N5O10P2, charge -3; SMILES Nc1ncnc2c1ncn2[C@@H]1O[C@H](COP(=O)([O-])OP(=O)([O-])[O-])[C@@H](O)[C@H]1O
- H(+) [hydron]: CHEBI:15378; formula H, charge 1; SMILES [H+]
Reaction SMILES (left to right): OC[C@H]1O[C@H](O)[C@H](O)[C@@H](O)[C@@H]1O.NC1=NC=NC2=C1N=CN2[C@@H]1O[C@H](COP(=O)([O-])OP(=O)([O-])OP(=O)([O-])[O-])[C@@H](O)[C@H]1O>>O=P([O-])([O-])OC[C@H]1O[C@H](O)[C@H](O)[C@@H](O)[C@@H]1O.NC1=NC=NC2=C1N=CN2[C@@H]1O[C@H](COP(=O)([O-])OP(=O)([O-])[O-])[C@@H](O)[C@H]1O.[H+]
Status: approved, chemically balanced.

Literature: PMID:14275652

These participants make up RHEA:36495: alpha-D-glucose + ATP = alpha-D-glucose 6-phosphate + ADP + H(+)
Gene Ontology function: GO:0004340 glucokinase activity
Specific form of: D-glucose + ATP = D-glucose 6-phosphate + ADP + H(+) (RHEA:17825)
